Curated chemical-gene interactions, Comparative Toxicogenomics Database
Organism: Mus musculus

The compound results in increased expression of protein:
- Fos (PMID 16621078)

Interactions in context:
- the compound inhibits the reaction [Carbon Tetrachloride results in increased expression of ACTA2] (PMID 20821823)
- the compound inhibits the reaction [TNFSF11 protein results in increased phosphorylation of AKT1 protein] (PMID 31055000)
- the compound inhibits the reaction [Lipopolysaccharides results in increased activity of CHUK protein] (PMID 17067557)
- the compound inhibits the reaction [Nitroprusside results in increased activity of CHUK protein] (PMID 17067557)
- the compound inhibits the reaction [TNF protein results in increased activity of CHUK protein] (PMID 17067557)
- the compound inhibits the reaction [TNFSF11 protein results in increased expression of CTSK protein] (PMID 31055000)
- the compound inhibits the reaction [Carbon Tetrachloride results in increased expression of FN1] (PMID 20821823)
- the compound promotes the reaction [Methamphetamine results in increased expression of FOS protein] (PMID 20950675)
- Idazoxan inhibits the reaction [the compound promotes the reaction [Methamphetamine results in increased expression of FOS protein]] (PMID 20950675)
- Lidocaine inhibits the reaction [the compound promotes the reaction [Methamphetamine results in increased expression of FOS protein]] (PMID 20950675)
- resiniferatoxin promotes the reaction [the compound results in increased expression of FOS protein] (PMID 16621078)
- Zymosan promotes the reaction [the compound results in increased expression of FOS protein] (PMID 16621078)
- the compound inhibits the reaction [Lipopolysaccharides results in increased activity of IKBKB protein] (PMID 17067557)
- the compound inhibits the reaction [Nitroprusside results in increased activity of IKBKB protein] (PMID 17067557)
- the compound inhibits the reaction [TNF protein results in increased activity of IKBKB protein] (PMID 17067557)
- the compound inhibits the reaction [Carbon Tetrachloride results in increased secretion of IL1B protein] (PMID 20821823)
- the compound inhibits the reaction [Lipopolysaccharides results in increased expression of IL1B mRNA] (PMID 17570326)
- the compound inhibits the reaction [TNFSF11 protein results in increased expression of IL1B protein] (PMID 31055000)
- the compound inhibits the reaction [Lipopolysaccharides results in increased expression of IL6 mRNA] (PMID 17570326)
- the compound inhibits the reaction [TNFSF11 protein results in increased expression of ITGAV protein] (PMID 31055000)
- the compound inhibits the reaction [TNFSF11 protein results in increased expression of ITGB3 protein] (PMID 31055000)
- the compound inhibits the reaction [Lipopolysaccharides results in increased phosphorylation of and results in increased activity of MAPK1 protein] (PMID 17570326)
- the compound inhibits the reaction [TNFSF11 protein results in increased phosphorylation of MAPK1 protein] (PMID 31055000)
- the compound inhibits the reaction [Lipopolysaccharides results in increased phosphorylation of and results in increased activity of MAPK3 protein] (PMID 17570326)
- the compound inhibits the reaction [TNFSF11 protein results in increased phosphorylation of MAPK3 protein] (PMID 31055000)
- the compound inhibits the reaction [TNFSF11 protein results in increased phosphorylation of MAPK8 protein] (PMID 31055000)
- the compound inhibits the reaction [TNFSF11 protein results in increased expression of NFATC1 protein] (PMID 31055000)
- the compound inhibits the reaction [Lipopolysaccharides results in increased localization of and results in increased activity of NFKB1 protein] (PMID 15529353)
- the compound inhibits the reaction [Lipopolysaccharides results in increased localization of NFKB1 protein] (PMID 18507870)
- the compound inhibits the reaction [Nitroprusside results in increased localization of NFKB1 protein] (PMID 18507870)
- pyrazolanthrone inhibits the reaction [the compound inhibits the reaction [Lipopolysaccharides results in increased localization of NFKB1 protein]] (PMID 18507870)
- pyrazolanthrone inhibits the reaction [the compound inhibits the reaction [Nitroprusside results in increased localization of NFKB1 protein]] (PMID 18507870)
- the compound inhibits the reaction [Lipopolysaccharides results in increased degradation of NFKBIA protein] (PMID 17570326)
- the compound inhibits the reaction [Lipopolysaccharides results in increased phosphorylation of NFKBIA protein] (PMID 15529353)
- the compound inhibits the reaction [Lipopolysaccharides results in increased expression of NOS2 mRNA] (PMID 17570326)
- the compound inhibits the reaction [[Lipopolysaccharides results in increased expression of NOS2 protein] which results in increased chemical synthesis of Nitric Oxide] (PMID 15529353, 17067557, 17570326)
- the compound inhibits the reaction [[Nitroprusside results in increased expression of NOS2 protein] which results in increased chemical synthesis of Nitric Oxide] (PMID 17067557)
- the compound inhibits the reaction [[TNF protein results in increased expression of NOS2 protein] which results in increased chemical synthesis of Nitric Oxide] (PMID 17067557)
- the compound inhibits the reaction [Lipopolysaccharides results in increased expression of PTGS2 mRNA] (PMID 17570326)
- the compound inhibits the reaction [[Lipopolysaccharides results in increased expression of PTGS2 protein] which results in increased chemical synthesis of Dinoprostone] (PMID 15529353, 17067557, 17570326)
- the compound inhibits the reaction [[Nitroprusside results in increased expression of PTGS2 protein] which results in increased chemical synthesis of Dinoprostone] (PMID 17067557)
- the compound inhibits the reaction [[TNF protein results in increased expression of PTGS2 protein] which results in increased chemical synthesis of Dinoprostone] (PMID 17067557)
- the compound inhibits the reaction [Lipopolysaccharides results in increased localization of and results in increased activity of RELA protein] (PMID 17570326)
- the compound inhibits the reaction [Lipopolysaccharides results in increased localization of RELA protein] (PMID 18507870)
- the compound inhibits the reaction [Nitroprusside results in increased localization of RELA protein] (PMID 18507870)
- pyrazolanthrone inhibits the reaction [the compound inhibits the reaction [Lipopolysaccharides results in increased localization of RELA protein]] (PMID 18507870)
- pyrazolanthrone inhibits the reaction [the compound inhibits the reaction [Nitroprusside results in increased localization of RELA protein]] (PMID 18507870)
- the compound inhibits the reaction [Carbon Tetrachloride results in increased expression of TGFB1] (PMID 20821823)
- the compound inhibits the reaction [Carbon Tetrachloride results in increased secretion of TNF protein] (PMID 20821823)
- the compound inhibits the reaction [Lipopolysaccharides results in increased expression of TNF mRNA] (PMID 17570326)
- the compound inhibits the reaction [TNFSF11 protein results in increased expression of TNF protein] (PMID 31055000)

Effects on cell and tissue processes:
- the compound inhibits the reaction [TNFSF11 protein results in increased actin filament organization], in RAW 264.7 Cells (PMID 31055000)
- the compound promotes the reaction [Phenylephrine results in increased artery smooth muscle contraction], in Aorta (PMID 40498569)
- NG-Nitroarginine Methyl Ester inhibits the reaction [the compound promotes the reaction [Phenylephrine results in increased artery smooth muscle contraction]], in Aorta (PMID 40498569)
- the compound inhibits the reaction [TNFSF11 protein results in increased osteoclast differentiation], in RAW 264.7 Cells (PMID 31055000)
- the compound results in decreased relaxation of vascular associated smooth muscle, in Aorta (PMID 40498569)
- NG-Nitroarginine Methyl Ester inhibits the reaction [the compound results in decreased relaxation of vascular associated smooth muscle], in Aorta (PMID 40498569)

Compound: Bee Venoms (MeSH D001514)
